SynGO synapse annotation of Camk2d
Organism: Mus musculus
Type: Gene Ontology causal activity model
Rationale: Figure 1E: in mouse organs of Corti at P14, co-labeling against the ribbon marker Ctbp2 and the postsynaptic protein PSD95 (DLG4) indicates a localization of CaMKIIδ (CAMK2D) at the postsynaptic site of afferent synaptic boutons.. Experimental description: results: "In mouse organs of Corti at P14 we found hardly any immunolabelling for CaMKIIα, CaMKIIβ or CaMKIIγ within the cytoplasm of IHCs, which were co-labeled for otoferlin (Figures 1A-C)." antibody: CaMKIIδ (rabbit, 1:300; Genetex, GTX111401)
Gene products: Camk2d

Annotated activities:
1. activity of Camk2d [confocal microscopy, immunodetection assay: PMID 29046633]
   occurs in: postsynaptic cytosol (part of cochlear hair cell ribbon synapse) [PMID 29046633]